A KEGG ortholog group

Functional classification
- KEGG Orthology (KO) > Brite Hierarchies > Protein families: genetic information processing > DNA replication proteins
- DNA replication proteins > Eukaryotic type > DNA Replication Termination Factors > Telomere proteins > CST complex (animals)

Name of this ortholog: CST complex subunit TEN1
KEGG ortholog K23313
Symbol: TEN1

Genes in model organisms
- Homo sapiens (human): TEN1
- Mus musculus (house mouse): Ten1
- Arabidopsis thaliana (thale cress): MDO1
- Rattus norvegicus (rat): Ten1
- Danio rerio (zebrafish): ten1
- Oryza sativa japonica (Japanese rice): 4342450

Cross-references
- GO: 0010521 0042162

References
- Kasbek C et al. Human TEN1 maintains telomere integrity and functions in genome-wide replication restart. J Biol Chem 288:30139-50 (2013) doi:10.1074/jbc.M113.493478
